phycobiliprotein cysteine-84 phycobilin lyase
Rhea reaction RHEA:45500

Enzyme classification: EC 4.4.1.29, phycobiliprotein cysteine-84 phycobilin lyase
Equation: phycocyanobilin-L-cysteinyl(84)-[allophycocyanin beta-subunit] = apo-L-cysteinyl(84)-[allophycocyanin beta-subunit] + (2R,3E)-phycocyanobilin
Left side:
- phycocyanobilin-L-cysteinyl(84)-[allophycocyanin beta-subunit]: GENERIC:11240; reactive part S-3-[(2R)-phycocyanobilin]-L-cysteine residue (CHEBI:85280, position 84)
Right side:
- apo-L-cysteinyl(84)-[allophycocyanin beta-subunit]: GENERIC:11232; reactive part L-cysteine residue (CHEBI:29950, position 84)
- (2R,3E)-phycocyanobilin [(3E)-phycocyanobilin(2−)]: CHEBI:85275; formula C33H36N4O6, charge -2; SMILES C/C=C1C(=C/C2=N/C(=C\c3[nH]c(/C=C4\NC(=O)C(CC)=C4C)c(C)c3CCC(=O)[O-])C(CCC(=O)[O-])=C2C)/NC(=O)[C@@H]/1C
Reaction SMILES (left to right): *N[C@@H](CS[C@@H](C)[C@@]1([H])/C(=C/C2=N/C(=C\C3=C(CCC(=O)[O-])C(C)=C(/C=C4\NC(=O)C(CC)=C4C)N3)C(CCC(=O)[O-])=C2C)NC(=O)[C@@H]1C)C(*)=O>>*N[C@@H](CS)C(*)=O.C/C=C1C(=C/C2=N/C(=C\C3=C(CCC(=O)[O-])C(C)=C(/C=C4\NC(=O)C(CC)=C4C)N3)C(CCC(=O)[O-])=C2C)/NC(=O)[C@@H]/1C
Status: approved, chemically balanced.
Cross-references: MetaCyc RXN-15995
Comment: The position Cys84 refers to the Anabaena sp. protein. In other organisms the number can vary slightly.

Enzymes curated in Swiss-Prot (9 proteins, 7 organisms):
- Nostoc sp. (strain PCC 7120 / SAG 25.82 / UTEX 2576): cpcS1, Phycocyanobilin lyase CpcS 1 (Q8YZ70; physiological direction right-to-left; experimental; PMID:17726096)
- Picosynechococcus sp. (strain ATCC 27264 / PCC 7002 / PR-6) (Agmenellum quadruplicatum): cpcS1, Phycocyanobilin lyase subunit CpcS (A8HTM2; physiological direction right-to-left; experimental; PMID:18199753, PMID:20228104); cpcU, Phycocyanobilin lyase subunit CpcU (A8HTN2; physiological direction right-to-left; experimental; PMID:18199753, PMID:20228104)
- Gracilaria tenuistipitata var. liui (Red alga): cpcS, Chromophore lyase CpcS/CpeS homolog (Q6B8Q1; curator inference)
- Paulinella chromatophora (Freshwater filose amoeba): cpcS1, Chromophore lyase CpcS 1 (B1X3S1; curator inference; PMID:18356055); cpcS2, Chromophore lyase CpcS 2 (B1X559; curator inference; PMID:18356055)
- Porphyra purpurea (Red seaweed) (Ulva purpurea): cpcS, Chromophore lyase CpcS/CpeS homolog (P51235; curator inference)
- Pyropia yezoensis (Susabi-nori) (Porphyra yezoensis): cpcS, Chromophore lyase CpcS/CpeS homolog (Q1XDQ2; curator inference)
- Thermosynechococcus vestitus (strain NIES-2133 / IAM M-273 / BP-1): cpcS, Phycocyanobilin lyase CpcS (Q8DI91; physiological direction right-to-left; curator inference; PMID:24215428)

Literature: PMID:16452471, PMID:18199753, PMID:19864423, PMID:17726096
